MNXR121050: reaction in the MetaNetX namespace

Reaction: N(6)-(1-hydroxy-2-oxopropyl)-L-lysine residue (MNXM163436) = methylglyoxal (MNXM310) + a [protein]-L-lysine (MNXM729235)
Mass and charge balanced.

The same reaction in each source database:
- MetaCyc RXN-17631: methylglyoxal + a [protein]-L-lysine => an N6-(1-hydroxy-2-oxopropyl)-[protein]-L-lysine + H+
